RHEA:19649: aspartate--tRNA ligase

Enzyme classification: EC 6.1.1.12, aspartate--tRNA ligase
Equation: tRNA(Asp) + L-aspartate + ATP = L-aspartyl-tRNA(Asp) + AMP + diphosphate
Left side:
- tRNA(Asp): GENERIC:9660; reactive part AMP 3'-end residue (CHEBI:78442)
- L-aspartate [L-aspartate(1−)]: CHEBI:29991; formula C4H6NO4, charge -1; SMILES [NH3+][C@@H](CC(=O)[O-])C(=O)[O-]
- ATP [ATP(4−)]: CHEBI:30616; formula C10H12N5O13P3, charge -4; SMILES Nc1ncnc2c1ncn2[C@@H]1O[C@H](COP(=O)([O-])OP(=O)([O-])OP(=O)([O-])[O-])[C@@H](O)[C@H]1O
Right side:
- L-aspartyl-tRNA(Asp): GENERIC:9678; reactive part 3'-O-adenylyl -L-aspartate group (CHEBI:78516)
- AMP [adenosine 5'-monophosphate(2−)]: CHEBI:456215; formula C10H12N5O7P, charge -2; SMILES Nc1ncnc2c1ncn2[C@@H]1O[C@H](COP(=O)([O-])[O-])[C@@H](O)[C@H]1O
- diphosphate [diphosphate(3−)]: CHEBI:33019; formula HO7P2, charge -3; SMILES O=P([O-])([O-])OP(=O)([O-])O
Reaction SMILES (left to right): *P(=O)([O-])OC[C@H]1O[C@@H](N2C=NC3=C(N)N=CN=C32)[C@H](O)[C@@H]1O.[NH3+][C@@H](CC(=O)[O-])C(=O)[O-].NC1=NC=NC2=C1N=CN2[C@@H]1O[C@H](COP(=O)([O-])OP(=O)([O-])OP(=O)([O-])[O-])[C@@H](O)[C@H]1O>>*P(=O)([O-])OC[C@H]1O[C@@H](N2C=NC3=C2N=CN=C3N)[C@H](O)[C@@H]1OC(=O)[C@@H]([NH3+])CC(=O)[O-].NC1=NC=NC2=C1N=CN2[C@@H]1O[C@H](COP(=O)([O-])[O-])[C@@H](O)[C@H]1O.O=P([O-])([O-])OP(=O)([O-])O
Status: approved, chemically balanced.
Gene Ontology function: GO:0004815 aspartate-tRNA ligase activity
Cross-references: EcoCyc ASPARTATE--TRNA-LIGASE-RXN; MetaCyc ASPARTATE--TRNA-LIGASE-RXN; KEGG R05577
Specific form of: tRNA(Asx) + L-aspartate + ATP = L-aspartyl-tRNA(Asx) + AMP + diphosphate (RHEA:18349)

Enzymes curated in Swiss-Prot (313 proteins, 303 organisms):
- Aspergillus fumigatus (strain ATCC MYA-4609 / CBS 101355 / FGSC A1100 / Af293) (Neosartorya fumigata): erdS, Ergosteryl-3beta-O-L-aspartate synthase (Q4WKG3; physiological direction left-to-right; experimental; PMID:32541034)
- Aspergillus oryzae (strain ATCC 42149 / RIB 40) (Yellow koji mold): erdS, Ergosteryl-3beta-O-L-aspartate synthase (Q2URG4; physiological direction left-to-right; experimental; PMID:32541034)
- Escherichia coli (strain K12): aspS, Aspartate--tRNA ligase (P21889; experimental; PMID:10918062)
- Homo sapiens (Human): DARS1, Aspartate--tRNA ligase, cytoplasmic (P14868; by similarity); DARS2, Aspartate--tRNA ligase, mitochondrial (Q6PI48; experimental; PMID:15779907, PMID:23275545, PMID:40814755)
- Neurospora crassa (strain ATCC 24698 / 74-OR23-1A / CBS 708.71 / DSM 1257 / FGSC 987): erdS, Ergosteryl-3beta-O-L-aspartate synthase (Q7S6E2; physiological direction left-to-right; experimental; PMID:32541034)
- Rattus norvegicus (Rat): Dars1, Aspartate--tRNA ligase, cytoplasmic (P15178; experimental; PMID:2642907); Dars2, Aspartate--tRNA ligase, mitochondrial (Q3KRD0; by similarity)
- Thermococcus kodakarensis (strain ATCC BAA-918 / JCM 12380 / KOD1) (Pyrococcus kodakaraensis (strain KOD1)): aspS, Aspartate--tRNA(Asp) ligase (Q52428; experimental; PMID:12660169, PMID:12730374)
- Thermus thermophilus (strain ATCC 27634 / DSM 579 / HB8): aspS1, Aspartate--tRNA(Asp) ligase (Q5SKD2; experimental; PMID:10727213, PMID:9220965)
- Actinobacillus pleuropneumoniae serotype 3 (strain JL03): aspS, Aspartate--tRNA ligase (B0BQ90; by sequence model)
- Actinobacillus pleuropneumoniae serotype 5b (strain L20): aspS, Aspartate--tRNA ligase (A3N1F3; by sequence model)
- Actinobacillus pleuropneumoniae serotype 7 (strain AP76): aspS, Aspartate--tRNA ligase (B3GY37; by sequence model)
- Actinobacillus succinogenes (strain ATCC 55618 / DSM 22257 / CCUG 43843 / 130Z): aspS, Aspartate--tRNA ligase (A6VQA9; by sequence model)
- Aeromonas salmonicida (strain A449): aspS, Aspartate--tRNA ligase (A4SPN5; by sequence model)
- Agathobacter rectalis (strain ATCC 33656 / DSM 3377 / JCM 17463 / KCTC 5835 / VPI 0990) (Eubacterium rectale): aspS, Aspartate--tRNA ligase (C4ZI12; by sequence model)
- Aliivibrio fischeri (strain ATCC 700601 / ES114) (Vibrio fischeri): aspS, Aspartate--tRNA ligase (Q5E6A2; by sequence model)
- Aliivibrio fischeri (strain MJ11) (Vibrio fischeri): aspS, Aspartate--tRNA ligase (B5FCP9; by sequence model)
- Aliivibrio salmonicida (strain LFI1238) (Vibrio salmonicida (strain LFI1238)): aspS, Aspartate--tRNA ligase (B6EGJ1; by sequence model)
- Amoebophilus asiaticus (strain 5a2): aspS, Aspartate--tRNA ligase (B3EUH5; by sequence model)
- Arabidopsis thaliana (Mouse-ear cress): At4g33760, Aspartate--tRNA ligase, chloroplastic/mitochondrial (F4JJT9; curator inference); At4g26870, Aspartate--tRNA ligase 1, cytoplasmic (Q8H104; curator inference); IBI1, Aspartate--tRNA ligase 2, cytoplasmic (Q9M084; curator inference)
- Aster yellows witches'-broom phytoplasma (strain AYWB): aspS, Aspartate--tRNA ligase (Q2NIN3; by sequence model)
- Azobacteroides pseudotrichonymphae genomovar. CFP2: aspS, Aspartate--tRNA ligase (B6YS49; by sequence model)
- Bacillus licheniformis (strain ATCC 14580 / DSM 13 / JCM 2505 / CCUG 7422 / NBRC 12200 / NCIMB 9375 / NCTC 10341 / NRRL NRS-1264 / Gibson 46): aspS, Aspartate--tRNA ligase (Q65GR4; by sequence model)
- Bacteroides fragilis (strain ATCC 25285 / DSM 2151 / CCUG 4856 / JCM 11019 / LMG 10263 / NCTC 9343 / Onslow / VPI 2553 / EN-2): aspS, Aspartate--tRNA ligase (Q5LCK2; by sequence model)
- Bacteroides fragilis (strain YCH46): aspS, Aspartate--tRNA ligase (Q64TQ1; by sequence model)
- Bacteroides thetaiotaomicron (strain ATCC 29148 / DSM 2079 / JCM 5827 / CCUG 10774 / NCTC 10582 / VPI-5482 / E50): aspS, Aspartate--tRNA ligase (Q8A9E3; by sequence model)
- Baumannia cicadellinicola subsp. Homalodisca coagulata: aspS, Aspartate--tRNA ligase (Q1LTF0; by sequence model)
- Blochmanniella floridana: aspS, Aspartate--tRNA ligase (Q7VQX8; by sequence model)
- Blochmanniella pennsylvanica (strain BPEN): aspS, Aspartate--tRNA ligase (Q492L1; by sequence model)
- Bos taurus (Bovine): DARS2, Aspartate--tRNA ligase, mitochondrial (A6QPU5; by similarity); DARS1, Aspartate--tRNA ligase, cytoplasmic (Q3SYZ4; by similarity)
- Buchnera aphidicola subsp. Acyrthosiphon pisum (strain 5A): aspS, Aspartate--tRNA ligase (B8D9A6; by sequence model)
- Buchnera aphidicola subsp. Acyrthosiphon pisum (strain APS) (Acyrthosiphon pisum symbiotic bacterium): aspS, Aspartate--tRNA ligase (P57401; by sequence model)
- Buchnera aphidicola subsp. Acyrthosiphon pisum (strain Tuc7): aspS, Aspartate--tRNA ligase (B8D7K8; by sequence model)
- Buchnera aphidicola subsp. Baizongia pistaciae (strain Bp): aspS, Aspartate--tRNA ligase (P59422; by sequence model)
- Buchnera aphidicola subsp. Schizaphis graminum (strain Sg): aspS, Aspartate--tRNA ligase (P81432; by sequence model)
- Caenorhabditis elegans: dars-1, Aspartate--tRNA ligase, cytoplasmic (Q03577)
- Citrobacter koseri (strain ATCC BAA-895 / CDC 4225-83 / SGSC4696): aspS, Aspartate--tRNA ligase (A8AFH5; by sequence model)
- Clostridium acetobutylicum (strain ATCC 824 / DSM 792 / JCM 1419 / IAM 19013 / LMG 5710 / NBRC 13948 / NRRL B-527 / VKM B-1787 / 2291 / W): aspS, Aspartate--tRNA ligase (Q97GU6; by sequence model)
- Clostridium beijerinckii (strain ATCC 51743 / NCIMB 8052) (Clostridium acetobutylicum): aspS, Aspartate--tRNA ligase (A6LTP1; by sequence model)
- Clostridium botulinum (strain 657 / Type Ba4): aspS, Aspartate--tRNA ligase (C3KTB6; by sequence model)
- Clostridium botulinum (strain ATCC 19397 / Type A): aspS, Aspartate--tRNA ligase (A7FY03; by sequence model)
- Clostridium botulinum (strain Alaska E43 / Type E3): aspS, Aspartate--tRNA ligase (B2V351; by sequence model)
- Clostridium botulinum (strain Eklund 17B / Type B): aspS, Aspartate--tRNA ligase (B2TN05; by sequence model)
- Clostridium botulinum (strain Hall / ATCC 3502 / NCTC 13319 / Type A): aspS, Aspartate--tRNA ligase (A5I6D5; by sequence model)
- Clostridium botulinum (strain Kyoto / Type A2): aspS, Aspartate--tRNA ligase (C1FKE5; by sequence model)
- Clostridium botulinum (strain Langeland / NCTC 10281 / Type F): aspS, Aspartate--tRNA ligase (A7GHS2; by sequence model)
- Clostridium botulinum (strain Loch Maree / Type A3): aspS, Aspartate--tRNA ligase (B1L096; by sequence model)
- Clostridium botulinum (strain Okra / Type B1): aspS, Aspartate--tRNA ligase (B1IMD7; by sequence model)
- Clostridium kluyveri (strain ATCC 8527 / DSM 555 / NBRC 12016 / NCIMB 10680 / K1): aspS, Aspartate--tRNA ligase (A5N1Y8; by sequence model)
- Clostridium kluyveri (strain NBRC 12016): aspS, Aspartate--tRNA ligase (B9E5P2; by sequence model)
- Clostridium novyi (strain NT): aspS, Aspartate--tRNA ligase (A0PZX0; by sequence model)
- Clostridium perfringens (strain 13 / Type A): aspS, Aspartate--tRNA ligase (Q8XJ28; by sequence model)
- Clostridium perfringens (strain ATCC 13124 / DSM 756 / JCM 1290 / NCIMB 6125 / NCTC 8237 / Type A): aspS, Aspartate--tRNA ligase (Q0TP28; by sequence model)
- Clostridium perfringens (strain SM101 / Type A): aspS, Aspartate--tRNA ligase (Q0SRP8; by sequence model)
- Clostridium tetani (strain Massachusetts / E88): aspS, Aspartate--tRNA ligase (Q892B2; by sequence model)
- Cronobacter sakazakii (strain ATCC BAA-894) (Enterobacter sakazakii): aspS, Aspartate--tRNA ligase (A7MEB6; by sequence model)
- Cytophaga hutchinsonii (strain ATCC 33406 / DSM 1761 / CIP 103989 / NBRC 15051 / NCIMB 9469 / D465): aspS, Aspartate--tRNA ligase (Q11YW2; by sequence model)
- Deinococcus deserti (strain DSM 17065 / CIP 109153 / LMG 22923 / VCD115): aspS, Aspartate--tRNA ligase (C1CV34; by sequence model)
- Deinococcus geothermalis (strain DSM 11300 / CIP 105573 / AG-3a): aspS, Aspartate--tRNA ligase (Q1IZB4; by sequence model)
- Deinococcus radiodurans (strain ATCC 13939 / DSM 20539 / JCM 16871 / CCUG 27074 / LMG 4051 / NBRC 15346 / NCIMB 9279 / VKM B-1422 / R1): aspS1, Aspartate--tRNA(Asp) ligase (Q9RUN7; by sequence model)
- Dictyostelium discoideum (Social amoeba): aspS2, Aspartate--tRNA ligase, cytoplasmic 2 (Q559M9); maspS, Aspartate--tRNA ligase, mitochondrial (Q55C99); aspS1, Aspartate--tRNA ligase, cytoplasmic 1 (Q75JQ1)
- Edwardsiella ictaluri (strain 93-146): aspS, Aspartate--tRNA ligase (C5B9S7; by sequence model)
- Encephalitozoon cuniculi (strain GB-M1) (Microsporidian parasite): ECU06_0790, Probable aspartate--tRNA ligase, cytoplasmic (Q8SRQ8)
- Enterobacter sp. (strain 638): aspS, Aspartate--tRNA ligase (A4WBM3; by sequence model)
- Enterococcus faecalis (strain ATCC 700802 / V583): aspS, Aspartate--tRNA ligase (Q833I2; by sequence model)
- Enterocytozoon bieneusi (strain H348) (Microsporidian parasite): EBI_21705, Probable aspartate--tRNA ligase, cytoplasmic (B7XHQ4)
- Erwinia tasmaniensis (strain DSM 17950 / CFBP 7177 / CIP 109463 / NCPPB 4357 / Et1/99): aspS, Aspartate--tRNA ligase (B2VJ90; by sequence model)
- Escherichia coli (strain 55989 / EAEC): aspS, Aspartate--tRNA ligase (B7L7R9; by sequence model)
- Escherichia coli (strain ATCC 8739 / DSM 1576 / NBRC 3972 / NCIMB 8545 / WDCM 00012 / Crooks): aspS, Aspartate--tRNA ligase (B1J0M2; by sequence model)
- Escherichia coli (strain K12 / DH10B): aspS, Aspartate--tRNA ligase (B1XHD4; by sequence model)
- Escherichia coli (strain K12 / MC4100 / BW2952): aspS, Aspartate--tRNA ligase (C4ZQF0; by sequence model)
- Escherichia coli (strain SE11): aspS, Aspartate--tRNA ligase (B6IBU5; by sequence model)
- Escherichia coli (strain SMS-3-5 / SECEC): aspS, Aspartate--tRNA ligase (B1LD05; by sequence model)
- Escherichia coli (strain UTI89 / UPEC): aspS, Aspartate--tRNA ligase (Q1RAR8; by sequence model)
- Escherichia coli O127:H6 (strain E2348/69 / EPEC): aspS, Aspartate--tRNA ligase (B7USP3; by sequence model)
- Escherichia coli O139:H28 (strain E24377A / ETEC): aspS, Aspartate--tRNA ligase (A7ZMZ0; by sequence model)
- Escherichia coli O157:H7: aspS, Aspartate--tRNA ligase (Q8XCI7; by sequence model)
- Escherichia coli O157:H7 (strain EC4115 / EHEC): aspS, Aspartate--tRNA ligase (B5YR11; by sequence model)
- Escherichia coli O17:K52:H18 (strain UMN026 / ExPEC): aspS, Aspartate--tRNA ligase (B7NBL7; by sequence model)
- Escherichia coli O1:K1 / APEC: aspS, Aspartate--tRNA ligase (A1AC27; by sequence model)
- Escherichia coli O45:K1 (strain S88 / ExPEC): aspS, Aspartate--tRNA ligase (B7MBS5; by sequence model)
- Escherichia coli O6:H1 (strain CFT073 / ATCC 700928 / UPEC): aspS, Aspartate--tRNA ligase (Q8FGQ9; by sequence model)
- Escherichia coli O6:K15:H31 (strain 536 / UPEC): aspS, Aspartate--tRNA ligase (Q0TGW6; by sequence model)
- Escherichia coli O7:K1 (strain IAI39 / ExPEC): aspS, Aspartate--tRNA ligase (B7NS52; by sequence model)
- Escherichia coli O8 (strain IAI1): aspS, Aspartate--tRNA ligase (B7M2F7; by sequence model)
- Escherichia coli O81 (strain ED1a): aspS, Aspartate--tRNA ligase (B7MVZ7; by sequence model)
- Escherichia coli O9:H4 (strain HS): aspS, Aspartate--tRNA ligase (A8A166; by sequence model)
- Escherichia fergusonii (strain ATCC 35469 / DSM 13698 / CCUG 18766 / IAM 14443 / JCM 21226 / LMG 7866 / NBRC 102419 / NCTC 12128 / CDC 0568-73): aspS, Aspartate--tRNA ligase (B7LPH8; by sequence model)
- Exiguobacterium artemiae (strain DSM 17290 / CCUG 55495 / CIP 109462 / JCM 13490 / 255-15) (Exiguobacterium sibiricum): aspS, Aspartate--tRNA ligase (B1YJF7; by sequence model)
- Exiguobacterium sp. (strain ATCC BAA-1283 / AT1b): aspS, Aspartate--tRNA ligase (C4L535; by sequence model)
- Fervidobacterium nodosum (strain ATCC 35602 / DSM 5306 / Rt17-B1): aspS, Aspartate--tRNA ligase (A7HME4; by sequence model)
- Flavobacterium johnsoniae (strain ATCC 17061 / DSM 2064 / JCM 8514 / BCRC 14874 / CCUG 350202 / NBRC 14942 / NCIMB 11054 / UW101) (Cytophaga johnsonae): aspS, Aspartate--tRNA ligase (A5FKJ2; by sequence model)
- Flavobacterium psychrophilum (strain ATCC 49511 / DSM 21280 / CIP 103535 / JIP02/86): aspS, Aspartate--tRNA ligase (A6GWB6; by sequence model)
- Fusobacterium nucleatum subsp. nucleatum (strain ATCC 25586 / DSM 15643 / BCRC 10681 / CIP 101130 / JCM 8532 / KCTC 2640 / LMG 13131 / VPI 4355): aspS, Aspartate--tRNA ligase (Q8RGJ4; by sequence model)
- Geobacillus kaustophilus (strain HTA426): aspS, Aspartate--tRNA ligase (Q5KWS9; by sequence model)
- Glaesserella parasuis serovar 5 (strain SH0165) (Haemophilus parasuis): aspS, Aspartate--tRNA ligase (B8F789; by sequence model)
- Haemophilus ducreyi (strain 35000HP / ATCC 700724): aspS, Aspartate--tRNA ligase (Q7VNF0; by sequence model)
- Haemophilus influenzae (strain 86-028NP): aspS, Aspartate--tRNA ligase (Q4QNM1; by sequence model)
- Haemophilus influenzae (strain ATCC 51907 / DSM 11121 / KW20 / Rd): aspS, Aspartate--tRNA ligase (P43817; by sequence model)
- Haemophilus influenzae (strain PittEE): aspS, Aspartate--tRNA ligase (A5UAG7; by sequence model)
- Haemophilus influenzae (strain PittGG): aspS, Aspartate--tRNA ligase (A5UGD3; by sequence model)
- Halalkalibacterium halodurans (strain ATCC BAA-125 / DSM 18197 / FERM 7344 / JCM 9153 / C-125) (Bacillus halodurans): aspS, Aspartate--tRNA ligase (Q9KDG1; by sequence model)
- Hamiltonella defensa subsp. Acyrthosiphon pisum (strain 5AT): aspS, Aspartate--tRNA ligase (C4K4U5; by sequence model)
- Histophilus somni (strain 129Pt) (Haemophilus somnus): aspS, Aspartate--tRNA ligase (Q0I3S3; by sequence model)
- Histophilus somni (strain 2336) (Haemophilus somnus): aspS, Aspartate--tRNA ligase (B0USU0; by sequence model)
- Idiomarina loihiensis (strain ATCC BAA-735 / DSM 15497 / L2-TR): aspS, Aspartate--tRNA ligase (Q5QYV2; by sequence model)
- Klebsiella pneumoniae subsp. pneumoniae (strain ATCC 700721 / MGH 78578): aspS, Aspartate--tRNA ligase (A6TB35; by sequence model)
- Klebsiella variicola (strain 342) (Klebsiella pneumoniae): aspS, Aspartate--tRNA ligase (B5XQ00; by sequence model)
- Lacticaseibacillus casei (strain BL23) (Lactobacillus casei): aspS, Aspartate--tRNA ligase (B3WEM2; by sequence model)
- Lacticaseibacillus paracasei (strain ATCC 334 / BCRC 17002 / CCUG 31169 / CIP 107868 / KCTC 3260 / NRRL B-441) (Lactobacillus paracasei): aspS, Aspartate--tRNA ligase (Q038S1; by sequence model)
- Lactiplantibacillus plantarum (strain ATCC BAA-793 / NCIMB 8826 / WCFS1) (Lactobacillus plantarum): aspS, Aspartate--tRNA ligase (Q88VQ8; by sequence model)
- Lactobacillus acidophilus (strain ATCC 700396 / NCK56 / N2 / NCFM): aspS, Aspartate--tRNA ligase (Q5FKI4; by sequence model)
- Lactobacillus johnsonii (strain CNCM I-12250 / La1 / NCC 533): aspS, Aspartate--tRNA ligase (Q74IX4; by sequence model)
- Lactococcus lactis subsp. cremoris (strain MG1363): aspS, Aspartate--tRNA ligase (A2RN94; by sequence model)
- Lactococcus lactis subsp. cremoris (strain SK11): aspS, Aspartate--tRNA ligase (Q02WJ0; by sequence model)
- Lactococcus lactis subsp. lactis (strain IL1403) (Streptococcus lactis): aspS, Aspartate--tRNA ligase (Q9CE80; by sequence model)
- Latilactobacillus sakei subsp. sakei (strain 23K) (Lactobacillus sakei subsp. sakei): aspS, Aspartate--tRNA ligase (Q38XB6; by sequence model)
- Leptospira biflexa serovar Patoc (strain Patoc 1 / ATCC 23582 / Paris): aspS, Aspartate--tRNA ligase (B0SSV7; by sequence model)
- Leptospira biflexa serovar Patoc (strain Patoc 1 / Ames): aspS, Aspartate--tRNA ligase (B0SB35; by sequence model)
- Leptospira interrogans serogroup Icterohaemorrhagiae serovar Lai (strain 56601): aspS, Aspartate--tRNA ligase (Q8F5K1; by sequence model)
- Leptospira interrogans serogroup Icterohaemorrhagiae serovar copenhageni (strain Fiocruz L1-130): aspS, Aspartate--tRNA ligase (Q72QK5; by sequence model)
- Leuconostoc citreum (strain KM20): aspS, Aspartate--tRNA ligase (B1MY98; by sequence model)
- Leuconostoc mesenteroides subsp. mesenteroides (strain ATCC 8293 / DSM 20343 / BCRC 11652 / CCM 1803 / JCM 6124 / NCDO 523 / NBRC 100496 / NCIMB 8023 / NCTC 12954 / NRRL B-1118 / 37Y): aspS, Aspartate--tRNA ligase (Q03WL7; by sequence model)
- Ligilactobacillus salivarius (strain UCC118) (Lactobacillus salivarius): aspS, Aspartate--tRNA ligase (Q1WTU9; by sequence model)
- Limosilactobacillus fermentum (strain NBRC 3956 / LMG 18251) (Lactobacillus fermentum): aspS, Aspartate--tRNA ligase (B2GBY7; by sequence model)
- Limosilactobacillus reuteri (strain DSM 20016) (Lactobacillus reuteri): aspS, Aspartate--tRNA ligase (A5VJG4; by sequence model)
- Limosilactobacillus reuteri subsp. reuteri (strain JCM 1112) (Lactobacillus reuteri): aspS, Aspartate--tRNA ligase (B2G6X9; by sequence model)
- Listeria innocua serovar 6a (strain ATCC BAA-680 / CLIP 11262): aspS, Aspartate--tRNA ligase (Q92BJ4; by sequence model)
- Listeria monocytogenes serotype 4a (strain HCC23): aspS, Aspartate--tRNA ligase (B8DHM9; by sequence model)
- Listeria monocytogenes serotype 4b (strain CLIP80459): aspS, Aspartate--tRNA ligase (C1KVG6; by sequence model)
- Listeria monocytogenes serotype 4b (strain F2365): aspS, Aspartate--tRNA ligase (Q71ZF1; by sequence model)
- Listeria monocytogenes serovar 1/2a (strain ATCC BAA-679 / EGD-e): aspS, Aspartate--tRNA ligase (Q8Y709; by sequence model)
- Listeria welshimeri serovar 6b (strain ATCC 35897 / DSM 20650 / CCUG 15529 / CIP 8149 / NCTC 11857 / SLCC 5334 / V8): aspS, Aspartate--tRNA ligase (A0AIW8; by sequence model)
- Lysinibacillus sphaericus (strain C3-41): aspS, Aspartate--tRNA ligase (B1HV71; by sequence model)
- Macrococcoides caseolyticum (strain JCSC5402) (Macrococcus caseolyticus): aspS, Aspartate--tRNA ligase (B9E706; by sequence model)
- Malacoplasma penetrans (strain HF-2) (Mycoplasma penetrans): aspS, Aspartate--tRNA ligase (Q8EWB7; by sequence model)
- Mannheimia succiniciproducens (strain KCTC 0769BP / MBEL55E): aspS, Aspartate--tRNA ligase (Q65UP5; by sequence model)
- Mesoplasma florum (strain ATCC 33453 / NBRC 100688 / NCTC 11704 / L1) (Acholeplasma florum): aspS, Aspartate--tRNA ligase (Q6F1A0; by sequence model)
- Mus musculus (Mouse): Dars2, Aspartate--tRNA ligase, mitochondrial (Q8BIP0; by similarity); Dars1, Aspartate--tRNA ligase, cytoplasmic (Q922B2; by similarity)
- Mycoplasma capricolum subsp. capricolum (strain California kid / ATCC 27343 / NCTC 10154): aspS, Aspartate--tRNA ligase (Q48979; by sequence model)
- Mycoplasma mycoides subsp. mycoides SC (strain CCUG 32753 / NCTC 10114 / PG1): aspS, Aspartate--tRNA ligase (Q6MTR3; by sequence model)
- Mycoplasmoides genitalium (strain ATCC 33530 / DSM 19775 / NCTC 10195 / G37) (Mycoplasma genitalium): aspS, Aspartate--tRNA ligase (P47282; by sequence model)
- Mycoplasmoides pneumoniae (strain ATCC 29342 / M129 / Subtype 1) (Mycoplasma pneumoniae): aspS, Aspartate--tRNA ligase (P75068; by sequence model)
- Oceanobacillus iheyensis (strain DSM 14371 / CIP 107618 / JCM 11309 / KCTC 3954 / HTE831): aspS, Aspartate--tRNA ligase (Q8EPS0; by sequence model)
- Onion yellows phytoplasma (strain OY-M): aspS, Aspartate--tRNA ligase (Q6YR88; by sequence model)
- Parabacteroides distasonis (strain ATCC 8503 / DSM 20701 / CIP 104284 / JCM 5825 / NCTC 11152): aspS, Aspartate--tRNA ligase (A6LBU6; by sequence model)
- Pasteurella multocida (strain Pm70): aspS, Aspartate--tRNA ligase (P57895; by sequence model)
- Pectobacterium atrosepticum (strain SCRI 1043 / ATCC BAA-672) (Erwinia carotovora subsp. atroseptica): aspS, Aspartate--tRNA ligase (Q6D497; by sequence model)
- Pectobacterium carotovorum subsp. carotovorum (strain PC1): aspS, Aspartate--tRNA ligase (C6DFE7; by sequence model)
- Pediococcus pentosaceus (strain ATCC 25745 / CCUG 21536 / LMG 10740 / 183-1w): aspS, Aspartate--tRNA ligase (Q03F52; by sequence model)
- Phocaeicola vulgatus (strain ATCC 8482 / DSM 1447 / JCM 5826 / CCUG 4940 / NBRC 14291 / NCTC 11154) (Bacteroides vulgatus): aspS, Aspartate--tRNA ligase (A6L585; by sequence model)
- Photobacterium profundum (strain SS9): aspS, Aspartate--tRNA ligase (Q6LT53; by sequence model)
- Photorhabdus laumondii subsp. laumondii (strain DSM 15139 / CIP 105565 / TT01) (Photorhabdus luminescens subsp. laumondii): aspS, Aspartate--tRNA ligase (Q7MB41; by sequence model)
- Picrophilus torridus (strain ATCC 700027 / DSM 9790 / JCM 10055 / NBRC 100828 / KAW 2/3): aspS, Aspartate--tRNA(Asp) ligase (Q6KZQ3; by sequence model)
- Pongo abelii (Sumatran orangutan) (Pongo pygmaeus abelii): DARS1, Aspartate--tRNA ligase, cytoplasmic (Q5R9I5; by similarity)
- Porphyromonas gingivalis (strain ATCC 33277 / DSM 20709 / CIP 103683 / JCM 12257 / NCTC 11834 / 2561): aspS, Aspartate--tRNA ligase (B2RHE0; by sequence model)
- Porphyromonas gingivalis (strain ATCC BAA-308 / W83): aspS, Aspartate--tRNA ligase (Q7MXM0; by sequence model)
- Proteus mirabilis (strain HI4320): aspS, Aspartate--tRNA ligase (B4ETP3; by sequence model)
- Pseudoalteromonas translucida (strain TAC 125): aspS, Aspartate--tRNA ligase (Q3IIN7; by sequence model)
- Pseudothermotoga lettingae (strain ATCC BAA-301 / DSM 14385 / NBRC 107922 / TMO) (Thermotoga lettingae): aspS, Aspartate--tRNA ligase (A8F7R7; by sequence model)
- Pyrobaculum aerophilum (strain ATCC 51768 / DSM 7523 / JCM 9630 / CIP 104966 / NBRC 100827 / IM2): aspS, Aspartate--tRNA(Asp) ligase (Q8ZYM8; by sequence model)
- Pyrococcus abyssi (strain GE5 / Orsay): aspS, Aspartate--tRNA(Asp) ligase (Q9V036; by sequence model)
- Pyrococcus furiosus (strain ATCC 43587 / DSM 3638 / JCM 8422 / Vc1): aspS, Aspartate--tRNA(Asp) ligase (Q8U2G6; by sequence model)
- Pyrococcus horikoshii (strain ATCC 700860 / DSM 12428 / JCM 9974 / NBRC 100139 / OT-3): aspS, Aspartate--tRNA(Asp) ligase (O58776; by sequence model)
- Ruminiclostridium cellulolyticum (strain ATCC 35319 / DSM 5812 / JCM 6584 / H10) (Clostridium cellulolyticum): aspS, Aspartate--tRNA ligase (B8I3F1; by sequence model)
- Saccharomyces cerevisiae (strain ATCC 204508 / S288c) (Baker's yeast): DPS1, Aspartate--tRNA ligase, cytoplasmic (P04802); MSD1, Aspartate--tRNA ligase, mitochondrial (P15179; physiological direction left-to-right; curator inference; PMID:2668951)
- Salmonella agona (strain SL483): aspS, Aspartate--tRNA ligase (B5F3I9; by sequence model)
- Salmonella arizonae (strain ATCC BAA-731 / CDC346-86 / RSK2980): aspS, Aspartate--tRNA ligase (A9MND2; by sequence model)
- Salmonella choleraesuis (strain SC-B67): aspS, Aspartate--tRNA ligase (Q57N96; by sequence model)
- Salmonella dublin (strain CT_02021853): aspS, Aspartate--tRNA ligase (B5FSN0; by sequence model)
- Salmonella enteritidis PT4 (strain P125109): aspS, Aspartate--tRNA ligase (B5R1V2; by sequence model)
- Salmonella gallinarum (strain 287/91 / NCTC 13346): aspS, Aspartate--tRNA ligase (B5R8D6; by sequence model)
- Salmonella heidelberg (strain SL476): aspS, Aspartate--tRNA ligase (B4T7Z9; by sequence model)
- Salmonella newport (strain SL254): aspS, Aspartate--tRNA ligase (B4SVF1; by sequence model)
- Salmonella paratyphi A (strain AKU_12601): aspS, Aspartate--tRNA ligase (B5BH54; by sequence model)
- Salmonella paratyphi A (strain ATCC 9150 / SARB42): aspS, Aspartate--tRNA ligase (Q5PMZ6; by sequence model)
- Salmonella paratyphi B (strain ATCC BAA-1250 / SPB7): aspS, Aspartate--tRNA ligase (A9MUB9; by sequence model)
- Salmonella paratyphi C (strain RKS4594): aspS, Aspartate--tRNA ligase (C0Q2E8; by sequence model)
- Salmonella schwarzengrund (strain CVM19633): aspS, Aspartate--tRNA ligase (B4TYS4; by sequence model)
- Salmonella typhi: aspS, Aspartate--tRNA ligase (Q8Z5W1; by sequence model)
- Salmonella typhimurium (strain LT2 / SGSC1412 / ATCC 700720): aspS, Aspartate--tRNA ligase (Q8ZNV2; by sequence model)
- Schizosaccharomyces pombe (strain 972 / ATCC 24843) (Fission yeast): dps1, Aspartate--tRNA ligase, cytoplasmic (O74407); msd1, Aspartate--tRNA ligase, mitochondrial (O94242)
- Serratia proteamaculans (strain 568): aspS, Aspartate--tRNA ligase (A8GFJ2; by sequence model)
- Shewanella amazonensis (strain ATCC BAA-1098 / SB2B): aspS, Aspartate--tRNA ligase (A1S6P2; by sequence model)
- Shewanella baltica (strain OS155 / ATCC BAA-1091): aspS, Aspartate--tRNA ligase (A3D477; by sequence model)
- Shewanella baltica (strain OS185): aspS, Aspartate--tRNA ligase (A6WNQ6; by sequence model)
- Shewanella baltica (strain OS195): aspS, Aspartate--tRNA ligase (A9L3I1; by sequence model)
- Shewanella baltica (strain OS223): aspS, Aspartate--tRNA ligase (B8EA71; by sequence model)
- Shewanella denitrificans (strain OS217 / ATCC BAA-1090 / DSM 15013): aspS, Aspartate--tRNA ligase (Q12N06; by sequence model)
- Shewanella frigidimarina (strain NCIMB 400): aspS, Aspartate--tRNA ligase (Q081N5; by sequence model)
- Shewanella halifaxensis (strain HAW-EB4): aspS, Aspartate--tRNA ligase (B0TSA3; by sequence model)
- Shewanella loihica (strain ATCC BAA-1088 / PV-4): aspS, Aspartate--tRNA ligase (A3QEP7; by sequence model)
- Shewanella oneidensis (strain ATCC 700550 / JCM 31522 / CIP 106686 / LMG 19005 / NCIMB 14063 / MR-1): aspS, Aspartate--tRNA ligase (Q8EEE9; by sequence model)
- Shewanella pealeana (strain ATCC 700345 / ANG-SQ1): aspS, Aspartate--tRNA ligase (A8H549; by sequence model)
- Shewanella piezotolerans (strain WP3 / JCM 13877): aspS, Aspartate--tRNA ligase (B8CNX7; by sequence model)
- Shewanella putrefaciens (strain CN-32 / ATCC BAA-453): aspS, Aspartate--tRNA ligase (A4Y6S5; by sequence model)
- Shewanella sediminis (strain HAW-EB3): aspS, Aspartate--tRNA ligase (A8FUW6; by sequence model)
- Shewanella sp. (strain ANA-3): aspS, Aspartate--tRNA ligase (A0KWL5; by sequence model)
- Shewanella sp. (strain MR-4): aspS, Aspartate--tRNA ligase (Q0HIZ5; by sequence model)
- Shewanella sp. (strain MR-7): aspS, Aspartate--tRNA ligase (Q0HUY7; by sequence model)
- Shewanella sp. (strain W3-18-1): aspS, Aspartate--tRNA ligase (A1RJQ6; by sequence model)
- Shewanella woodyi (strain ATCC 51908 / MS32): aspS, Aspartate--tRNA ligase (B1KHG7; by sequence model)
- Shigella boydii serotype 18 (strain CDC 3083-94 / BS512): aspS, Aspartate--tRNA ligase (B2TXL2; by sequence model)
- Shigella boydii serotype 4 (strain Sb227): aspS, Aspartate--tRNA ligase (Q322D4; by sequence model)
- Shigella dysenteriae serotype 1 (strain Sd197): aspS, Aspartate--tRNA ligase (Q32H95; by sequence model)
- Shigella flexneri: aspS, Aspartate--tRNA ligase (Q7UAE6; by sequence model)
- Shigella flexneri serotype 5b (strain 8401): aspS, Aspartate--tRNA ligase (Q0T3U0; by sequence model)
- Shigella sonnei (strain Ss046): aspS, Aspartate--tRNA ligase (Q3Z2M4; by sequence model)
- Shouchella clausii (strain KSM-K16) (Alkalihalobacillus clausii): aspS, Aspartate--tRNA ligase (Q5WHP3; by sequence model)
- Sodalis glossinidius (strain morsitans): aspS, Aspartate--tRNA ligase (Q2NTJ3; by sequence model)
- Staphylococcus aureus (strain COL): aspS, Aspartate--tRNA ligase (Q5HFD3; by sequence model)
- Staphylococcus aureus (strain JH1): aspS, Aspartate--tRNA ligase (A6U298; by sequence model)
- Staphylococcus aureus (strain JH9): aspS, Aspartate--tRNA ligase (A5ITF4; by sequence model)
- Staphylococcus aureus (strain MRSA252): aspS, Aspartate--tRNA ligase (Q6GG73; by sequence model)
- Staphylococcus aureus (strain MSSA476): aspS, Aspartate--tRNA ligase (Q6G8T9; by sequence model)
- Staphylococcus aureus (strain MW2): aspS, Aspartate--tRNA ligase (P67016; by sequence model)
- Staphylococcus aureus (strain Mu3 / ATCC 700698): aspS, Aspartate--tRNA ligase (A7X344; by sequence model)
- Staphylococcus aureus (strain Mu50 / ATCC 700699): aspS, Aspartate--tRNA ligase (P67014; by sequence model)
- Staphylococcus aureus (strain N315): aspS, Aspartate--tRNA ligase (P67015; by sequence model)
- Staphylococcus aureus (strain NCTC 8325 / PS 47): aspS, Aspartate--tRNA ligase (Q2FXU5; by sequence model)
- Staphylococcus aureus (strain Newman): aspS, Aspartate--tRNA ligase (A6QHH2; by sequence model)
- Staphylococcus aureus (strain USA300 / TCH1516): aspS, Aspartate--tRNA ligase (A8Z2F7; by sequence model)
- Staphylococcus aureus (strain USA300): aspS, Aspartate--tRNA ligase (Q2FG97; by sequence model)
- Staphylococcus aureus (strain bovine RF122 / ET3-1): aspS, Aspartate--tRNA ligase (Q2YT75; by sequence model)
- Staphylococcus carnosus (strain TM300): aspS, Aspartate--tRNA ligase (B9DNF8; by sequence model)
- Staphylococcus epidermidis (strain ATCC 12228 / FDA PCI 1200): aspS, Aspartate--tRNA ligase (Q8CS99; by sequence model)
- Staphylococcus epidermidis (strain ATCC 35984 / DSM 28319 / BCRC 17069 / CCUG 31568 / BM 3577 / RP62A): aspS, Aspartate--tRNA ligase (Q5HNS2; by sequence model)
- Staphylococcus haemolyticus (strain JCSC1435): aspS, Aspartate--tRNA ligase (Q4L6X5; by sequence model)
- Staphylococcus saprophyticus subsp. saprophyticus (strain ATCC 15305 / DSM 20229 / NCIMB 8711 / NCTC 7292 / S-41): aspS, Aspartate--tRNA ligase (Q49Y68; by sequence model)
- Stenotrophomonas maltophilia (strain K279a): aspS, Aspartate--tRNA ligase (B2FRP1; by sequence model)
- Stenotrophomonas maltophilia (strain R551-3): aspS, Aspartate--tRNA ligase (B4ST40; by sequence model)
- Streptococcus agalactiae serotype III (strain NEM316): aspS, Aspartate--tRNA ligase (Q8E2Q7; by sequence model)
- Streptococcus agalactiae serotype Ia (strain ATCC 27591 / A909 / CDC SS700): aspS, Aspartate--tRNA ligase (Q3JYL7; by sequence model)
- Streptococcus agalactiae serotype V (strain ATCC BAA-611 / 2603 V/R): aspS, Aspartate--tRNA ligase (Q8DWV5; by sequence model)
- Streptococcus equi subsp. equi (strain 4047): aspS, Aspartate--tRNA ligase (C0MB16; by sequence model)
- Streptococcus equi subsp. zooepidemicus (strain H70): aspS, Aspartate--tRNA ligase (C0MGD3; by sequence model)
- Streptococcus equi subsp. zooepidemicus (strain MGCS10565): aspS, Aspartate--tRNA ligase (B4U0K5; by sequence model)
- Streptococcus mutans serotype c (strain ATCC 700610 / UA159): aspS2, Aspartate--tRNA ligase 2 (Q8DRV9; by sequence model)
- Streptococcus pneumoniae (strain 70585): aspS, Aspartate--tRNA ligase (C1CAU1; by sequence model)
- Streptococcus pneumoniae (strain ATCC 700669 / Spain 23F-1): aspS, Aspartate--tRNA ligase (B8ZPN7; by sequence model)
- Streptococcus pneumoniae (strain ATCC BAA-255 / R6): aspS, Aspartate--tRNA ligase (Q8CWN4; by sequence model)
- Streptococcus pneumoniae (strain CGSP14): aspS, Aspartate--tRNA ligase (B2IN32; by sequence model)
- Streptococcus pneumoniae (strain Hungary19A-6): aspS, Aspartate--tRNA ligase (B1I9S9; by sequence model)
- Streptococcus pneumoniae (strain JJA): aspS, Aspartate--tRNA ligase (C1CH44; by sequence model)
- Streptococcus pneumoniae (strain P1031): aspS, Aspartate--tRNA ligase (C1CN60; by sequence model)
- Streptococcus pneumoniae (strain Taiwan19F-14): aspS, Aspartate--tRNA ligase (C1CU16; by sequence model)
- Streptococcus pneumoniae serotype 19F (strain G54): aspS, Aspartate--tRNA ligase (B5E3C1; by sequence model)
- Streptococcus pneumoniae serotype 2 (strain D39 / NCTC 7466): aspS, Aspartate--tRNA ligase (Q04I59; by sequence model)
- Streptococcus pneumoniae serotype 4 (strain ATCC BAA-334 / TIGR4): aspS, Aspartate--tRNA ligase (Q97ND6; by sequence model)
- Streptococcus pyogenes serotype M1: aspS, Aspartate--tRNA ligase (Q99XL0; by sequence model)
- Streptococcus pyogenes serotype M18 (strain MGAS8232): aspS, Aspartate--tRNA ligase (Q8NZ20; by sequence model)
- Streptococcus pyogenes serotype M28 (strain MGAS6180): aspS, Aspartate--tRNA ligase (Q48QS8; by sequence model)
- Streptococcus pyogenes serotype M3 (strain ATCC BAA-595 / MGAS315): aspS, Aspartate--tRNA ligase (P0DG30; by sequence model)
- Streptococcus pyogenes serotype M3 (strain SSI-1): aspS, Aspartate--tRNA ligase (P0DG31; by sequence model)
- Streptococcus pyogenes serotype M49 (strain NZ131): aspS, Aspartate--tRNA ligase (B5XJ82; by sequence model)
- Streptococcus pyogenes serotype M5 (strain Manfredo): aspS, Aspartate--tRNA ligase (A2RGY0; by sequence model)
- Streptococcus pyogenes serotype M6 (strain ATCC BAA-946 / MGAS10394): aspS, Aspartate--tRNA ligase (Q5X9E6; by sequence model)
- Streptococcus suis (strain 05ZYH33): aspS, Aspartate--tRNA ligase (A4VYB8; by sequence model)
- Streptococcus suis (strain 98HAH33): aspS, Aspartate--tRNA ligase (A4W4L2; by sequence model)
- Streptococcus thermophilus (strain ATCC BAA-250 / LMG 18311): aspS, Aspartate--tRNA ligase (Q5M283; by sequence model)
- Streptococcus thermophilus (strain ATCC BAA-491 / LMD-9): aspS, Aspartate--tRNA ligase (Q03IB4; by sequence model)
- Streptococcus thermophilus (strain CNRZ 1066): aspS, Aspartate--tRNA ligase (Q5LXN1; by sequence model)
- Streptococcus uberis (strain ATCC BAA-854 / 0140J): aspS, Aspartate--tRNA ligase (B9DW80; by sequence model)
- Streptomyces avermitilis (strain ATCC 31267 / DSM 46492 / JCM 5070 / NBRC 14893 / NCIMB 12804 / NRRL 8165 / MA-4680): aspS, Aspartate--tRNA ligase (Q82F68; by sequence model)
- Streptomyces coelicolor (strain ATCC BAA-471 / A3(2) / M145): aspS, Aspartate--tRNA ligase (Q9F323; by sequence model)
- Streptomyces griseus subsp. griseus (strain JCM 4626 / CBS 651.72 / NBRC 13350 / KCC S-0626 / ISP 5235): aspS, Aspartate--tRNA ligase (B1VQW8; by sequence model)
- Thermoplasma acidophilum (strain ATCC 25905 / DSM 1728 / JCM 9062 / NBRC 15155 / AMRC-C165): aspS, Aspartate--tRNA(Asp) ligase (Q9HJM1; by sequence model)
- Thermoplasma volcanium (strain ATCC 51530 / DSM 4299 / JCM 9571 / NBRC 15438 / GSS1): aspS, Aspartate--tRNA(Asp) ligase (Q979P6; by sequence model)
- Thermosipho africanus (strain TCF52B): aspS, Aspartate--tRNA ligase (B7IE30; by sequence model)
- Thermosipho melanesiensis (strain DSM 12029 / CIP 104789 / BI429): aspS, Aspartate--tRNA ligase (A6LNG3; by sequence model)
- Thermus thermophilus: aspS, Aspartate--tRNA(Asp) ligase (P36419; by sequence model)
- Thermus thermophilus (strain ATCC BAA-163 / DSM 7039 / HB27): aspS, Aspartate--tRNA ligase (Q72KH6; by sequence model)
- Tolumonas auensis (strain DSM 9187 / NBRC 110442 / TA 4): aspS, Aspartate--tRNA ligase (C4LBN4; by sequence model)
- Ureaplasma parvum serovar 3 (strain ATCC 700970): aspS, Aspartate--tRNA ligase (Q9PQK5; by sequence model)
- Vibrio atlanticus (strain LGP32) (Vibrio splendidus (strain Mel32)): aspS, Aspartate--tRNA ligase (B7VMI0; by sequence model)
- Vibrio campbellii (strain ATCC BAA-1116): aspS, Aspartate--tRNA ligase (A7N1J1; by sequence model)
- Vibrio cholerae serotype O1 (strain ATCC 39315 / El Tor Inaba N16961): aspS, Aspartate--tRNA ligase (Q9KSU0; by sequence model)
- Vibrio cholerae serotype O1 (strain ATCC 39541 / Classical Ogawa 395 / O395): aspS, Aspartate--tRNA ligase (A5F263; by sequence model)
- Vibrio cholerae serotype O1 (strain M66-2): aspS, Aspartate--tRNA ligase (C3LLL2; by sequence model)
- Vibrio parahaemolyticus serotype O3:K6 (strain RIMD 2210633): aspS, Aspartate--tRNA ligase (Q87QV2; by sequence model)
- Vibrio vulnificus (strain CMCP6): aspS, Aspartate--tRNA ligase (Q8DAN7; by sequence model)
- Vibrio vulnificus (strain YJ016): aspS, Aspartate--tRNA ligase (Q7MJ74; by sequence model)
- Xanthomonas campestris pv. campestris (strain 8004): aspS, Aspartate--tRNA ligase (Q4UXM5; by sequence model)
- Xanthomonas campestris pv. campestris (strain ATCC 33913 / DSM 3586 / NCPPB 528 / LMG 568 / P 25): aspS, Aspartate--tRNA ligase (Q8P6E0; by sequence model)
- Xanthomonas campestris pv. campestris (strain B100): aspS, Aspartate--tRNA ligase (B0RPX9; by sequence model)
- Xanthomonas citri pv. citri (strain 306): aspS, Aspartate--tRNA ligase (Q8PHU5; by sequence model)
- Xanthomonas euvesicatoria pv. vesicatoria (strain 85-10) (Xanthomonas campestris pv. vesicatoria): aspS, Aspartate--tRNA ligase (Q3BQE6; by sequence model)
- Xanthomonas oryzae pv. oryzae (strain KACC10331 / KXO85): aspS, Aspartate--tRNA ligase (Q5H2B1; by sequence model)
- Xanthomonas oryzae pv. oryzae (strain MAFF 311018): aspS, Aspartate--tRNA ligase (Q2P582; by sequence model)
- Xanthomonas oryzae pv. oryzae (strain PXO99A): aspS, Aspartate--tRNA ligase (B2STK7; by sequence model)
- Xylella fastidiosa (strain 9a5c): aspS, Aspartate--tRNA ligase (Q9PCC5; by sequence model)
- Xylella fastidiosa (strain M12): aspS, Aspartate--tRNA ligase (B0U2I5; by sequence model)
- Xylella fastidiosa (strain M23): aspS, Aspartate--tRNA ligase (B2I4Y5; by sequence model)
- Xylella fastidiosa (strain Temecula1 / ATCC 700964): aspS, Aspartate--tRNA ligase (Q87CW0; by sequence model)
- Yersinia enterocolitica serotype O:8 / biotype 1B (strain NCTC 13174 / 8081): aspS, Aspartate--tRNA ligase (A1JRL1; by sequence model)
- Yersinia pestis: aspS, Aspartate--tRNA ligase (Q8ZEV0; by sequence model)
- Yersinia pestis (strain Pestoides F): aspS, Aspartate--tRNA ligase (A4TJK5; by sequence model)
- Yersinia pestis bv. Antiqua (strain Angola): aspS, Aspartate--tRNA ligase (A9QYX8; by sequence model)
- Yersinia pestis bv. Antiqua (strain Antiqua): aspS, Aspartate--tRNA ligase (Q1C820; by sequence model)
- Yersinia pestis bv. Antiqua (strain Nepal516): aspS, Aspartate--tRNA ligase (Q1CJH0; by sequence model)
- Yersinia pseudotuberculosis serotype I (strain IP32953): aspS, Aspartate--tRNA ligase (Q66AU4; by sequence model)
- Yersinia pseudotuberculosis serotype IB (strain PB1/+): aspS, Aspartate--tRNA ligase (B2K319; by sequence model)
- Yersinia pseudotuberculosis serotype O:1b (strain IP 31758): aspS, Aspartate--tRNA ligase (A7FID0; by sequence model)
- Yersinia pseudotuberculosis serotype O:3 (strain YPIII): aspS, Aspartate--tRNA ligase (B1JLL5; by sequence model)

Literature: PMID:12660169, PMID:15779907, PMID:12730374, PMID:23275545, PMID:9220965, PMID:10727213, PMID:10966471
